Curated chemical-gene interactions, Comparative Toxicogenomics Database (part 7 of 10)
Organism: Homo sapiens

- [the compound co-treated with 4-(5-benzo(1,3)dioxol-5-yl-4-pyridin-2-yl-1H-imidazol-2-yl)benzamide co-treated with FGF2 protein] results in decreased expression of TIMM8B protein (PMID 37664457)
- [the compound co-treated with 4-(5-benzo(1,3)dioxol-5-yl-4-pyridin-2-yl-1H-imidazol-2-yl)benzamide co-treated with FGF2 protein] results in decreased expression of TJP1 protein (PMID 37664457)
- [the compound co-treated with 4-(5-benzo(1,3)dioxol-5-yl-4-pyridin-2-yl-1H-imidazol-2-yl)benzamide co-treated with FGF2 protein] results in decreased expression of TJP2 protein (PMID 37664457)
- [the compound co-treated with 4-(5-benzo(1,3)dioxol-5-yl-4-pyridin-2-yl-1H-imidazol-2-yl)benzamide co-treated with FGF2 protein] results in decreased expression of TKT protein (PMID 37664457)
- [the compound co-treated with 4-(5-benzo(1,3)dioxol-5-yl-4-pyridin-2-yl-1H-imidazol-2-yl)benzamide co-treated with FGF2 protein] results in decreased expression of TLN1 protein (PMID 37664457)
- [the compound co-treated with 4-(5-benzo(1,3)dioxol-5-yl-4-pyridin-2-yl-1H-imidazol-2-yl)benzamide co-treated with FGF2 protein] results in decreased expression of TM9SF2 protein (PMID 37664457)
- [the compound co-treated with 4-(5-benzo(1,3)dioxol-5-yl-4-pyridin-2-yl-1H-imidazol-2-yl)benzamide co-treated with FGF2 protein] results in decreased expression of TMA7 protein (PMID 37664457)
- [the compound co-treated with 4-(5-benzo(1,3)dioxol-5-yl-4-pyridin-2-yl-1H-imidazol-2-yl)benzamide co-treated with FGF2 protein] results in decreased expression of TMEM33 protein (PMID 37664457)
- [the compound co-treated with 4-(5-benzo(1,3)dioxol-5-yl-4-pyridin-2-yl-1H-imidazol-2-yl)benzamide co-treated with FGF2 protein] results in decreased expression of TMT1A protein (PMID 37664457)
- [the compound co-treated with 4-(5-benzo(1,3)dioxol-5-yl-4-pyridin-2-yl-1H-imidazol-2-yl)benzamide co-treated with FGF2 protein] results in decreased expression of TNKS1BP1 protein (PMID 37664457)
- [the compound co-treated with 4-(5-benzo(1,3)dioxol-5-yl-4-pyridin-2-yl-1H-imidazol-2-yl)benzamide co-treated with FGF2 protein] results in decreased expression of TOMM22 protein (PMID 37664457)
- [the compound co-treated with 4-(5-benzo(1,3)dioxol-5-yl-4-pyridin-2-yl-1H-imidazol-2-yl)benzamide co-treated with FGF2 protein] results in decreased expression of TOMM40 protein (PMID 37664457)
- [the compound co-treated with 4-(5-benzo(1,3)dioxol-5-yl-4-pyridin-2-yl-1H-imidazol-2-yl)benzamide co-treated with FGF2 protein] results in decreased expression of TOMM6 protein (PMID 37664457)
- [the compound co-treated with 4-(5-benzo(1,3)dioxol-5-yl-4-pyridin-2-yl-1H-imidazol-2-yl)benzamide co-treated with FGF2 protein] results in decreased expression of TOMM70 protein (PMID 37664457)
- [the compound co-treated with 4-(5-benzo(1,3)dioxol-5-yl-4-pyridin-2-yl-1H-imidazol-2-yl)benzamide co-treated with FGF2 protein] results in decreased expression of TOP2A protein (PMID 37664457)
- [the compound co-treated with 4-(5-benzo(1,3)dioxol-5-yl-4-pyridin-2-yl-1H-imidazol-2-yl)benzamide co-treated with FGF2 protein] results in decreased expression of TOR1AIP1 protein (PMID 37664457)
- [the compound co-treated with 4-(5-benzo(1,3)dioxol-5-yl-4-pyridin-2-yl-1H-imidazol-2-yl)benzamide co-treated with FGF2 protein] results in decreased expression of TPD52L2 protein (PMID 37664457)
- [the compound co-treated with 4-(5-benzo(1,3)dioxol-5-yl-4-pyridin-2-yl-1H-imidazol-2-yl)benzamide co-treated with FGF2 protein] results in decreased expression of TPM1 protein (PMID 37664457)
- [the compound co-treated with 4-(5-benzo(1,3)dioxol-5-yl-4-pyridin-2-yl-1H-imidazol-2-yl)benzamide co-treated with FGF2 protein] results in decreased expression of TPM3 protein (PMID 37664457)
- [the compound co-treated with 4-(5-benzo(1,3)dioxol-5-yl-4-pyridin-2-yl-1H-imidazol-2-yl)benzamide co-treated with FGF2 protein] results in decreased expression of TPP2 protein (PMID 37664457)
- [the compound co-treated with 4-(5-benzo(1,3)dioxol-5-yl-4-pyridin-2-yl-1H-imidazol-2-yl)benzamide co-treated with FGF2 protein] results in decreased expression of TRANK1 protein (PMID 37664457)
- [the compound co-treated with 4-(5-benzo(1,3)dioxol-5-yl-4-pyridin-2-yl-1H-imidazol-2-yl)benzamide co-treated with FGF2 protein] results in decreased expression of TRAP1 protein (PMID 37664457)
- [the compound co-treated with 4-(5-benzo(1,3)dioxol-5-yl-4-pyridin-2-yl-1H-imidazol-2-yl)benzamide co-treated with FGF2 protein] results in decreased expression of TRIM71 protein (PMID 37664457)
- [the compound co-treated with 4-(5-benzo(1,3)dioxol-5-yl-4-pyridin-2-yl-1H-imidazol-2-yl)benzamide co-treated with FGF2 protein] results in decreased expression of TRMT10C protein (PMID 37664457)
- [the compound co-treated with 4-(5-benzo(1,3)dioxol-5-yl-4-pyridin-2-yl-1H-imidazol-2-yl)benzamide co-treated with FGF2 protein] results in decreased expression of TSR1 protein (PMID 37664457)
- [the compound co-treated with 4-(5-benzo(1,3)dioxol-5-yl-4-pyridin-2-yl-1H-imidazol-2-yl)benzamide co-treated with FGF2 protein] results in decreased expression of TTC1 protein (PMID 37664457)
- [the compound co-treated with 4-(5-benzo(1,3)dioxol-5-yl-4-pyridin-2-yl-1H-imidazol-2-yl)benzamide co-treated with FGF2 protein] results in decreased expression of TTLL12 protein (PMID 37664457)
- [the compound co-treated with 4-(5-benzo(1,3)dioxol-5-yl-4-pyridin-2-yl-1H-imidazol-2-yl)benzamide co-treated with FGF2 protein] results in decreased expression of TUBA1C protein (PMID 37664457)
- [the compound co-treated with 4-(5-benzo(1,3)dioxol-5-yl-4-pyridin-2-yl-1H-imidazol-2-yl)benzamide co-treated with FGF2 protein] results in decreased expression of TUBA4A protein (PMID 37664457)
- [the compound co-treated with 4-(5-benzo(1,3)dioxol-5-yl-4-pyridin-2-yl-1H-imidazol-2-yl)benzamide co-treated with FGF2 protein] results in decreased expression of TUBB6 protein (PMID 37664457)
- [the compound co-treated with 4-(5-benzo(1,3)dioxol-5-yl-4-pyridin-2-yl-1H-imidazol-2-yl)benzamide co-treated with FGF2 protein] results in decreased expression of TXLNA protein (PMID 37664457)
- [the compound co-treated with 4-(5-benzo(1,3)dioxol-5-yl-4-pyridin-2-yl-1H-imidazol-2-yl)benzamide co-treated with FGF2 protein] results in decreased expression of TXNDC12 protein (PMID 37664457)
- [the compound co-treated with 4-(5-benzo(1,3)dioxol-5-yl-4-pyridin-2-yl-1H-imidazol-2-yl)benzamide co-treated with FGF2 protein] results in decreased expression of TXNDC5 protein (PMID 37664457)
- [the compound co-treated with 4-(5-benzo(1,3)dioxol-5-yl-4-pyridin-2-yl-1H-imidazol-2-yl)benzamide co-treated with FGF2 protein] results in decreased expression of UBAP2L protein (PMID 37664457)
- [the compound co-treated with 4-(5-benzo(1,3)dioxol-5-yl-4-pyridin-2-yl-1H-imidazol-2-yl)benzamide co-treated with FGF2 protein] results in decreased expression of UBAP2 protein (PMID 37664457)
- [the compound co-treated with 4-(5-benzo(1,3)dioxol-5-yl-4-pyridin-2-yl-1H-imidazol-2-yl)benzamide co-treated with FGF2 protein] results in decreased expression of UBE2C protein (PMID 37664457)
- [the compound co-treated with 4-(5-benzo(1,3)dioxol-5-yl-4-pyridin-2-yl-1H-imidazol-2-yl)benzamide co-treated with FGF2 protein] results in decreased expression of UBE2K protein (PMID 37664457)
- [the compound co-treated with 4-(5-benzo(1,3)dioxol-5-yl-4-pyridin-2-yl-1H-imidazol-2-yl)benzamide co-treated with FGF2 protein] results in decreased expression of UBE2S protein (PMID 37664457)
- [the compound co-treated with 4-(5-benzo(1,3)dioxol-5-yl-4-pyridin-2-yl-1H-imidazol-2-yl)benzamide co-treated with FGF2 protein] results in decreased expression of UBE2Z protein (PMID 37664457)
- [the compound co-treated with 4-(5-benzo(1,3)dioxol-5-yl-4-pyridin-2-yl-1H-imidazol-2-yl)benzamide co-treated with FGF2 protein] results in decreased expression of UBR4 protein (PMID 37664457)
- [the compound co-treated with 4-(5-benzo(1,3)dioxol-5-yl-4-pyridin-2-yl-1H-imidazol-2-yl)benzamide co-treated with FGF2 protein] results in decreased expression of UGP2 protein (PMID 37664457)
- [the compound co-treated with 4-(5-benzo(1,3)dioxol-5-yl-4-pyridin-2-yl-1H-imidazol-2-yl)benzamide co-treated with FGF2 protein] results in decreased expression of UNC45A protein (PMID 37664457)
- [the compound co-treated with 4-(5-benzo(1,3)dioxol-5-yl-4-pyridin-2-yl-1H-imidazol-2-yl)benzamide co-treated with FGF2 protein] results in decreased expression of UTP15 protein (PMID 37664457)
- [the compound co-treated with 4-(5-benzo(1,3)dioxol-5-yl-4-pyridin-2-yl-1H-imidazol-2-yl)benzamide co-treated with FGF2 protein] results in decreased expression of UTP4 protein (PMID 37664457)
- [the compound co-treated with 4-(5-benzo(1,3)dioxol-5-yl-4-pyridin-2-yl-1H-imidazol-2-yl)benzamide co-treated with FGF2 protein] results in decreased expression of VARS1 protein (PMID 37664457)
- [the compound co-treated with 4-(5-benzo(1,3)dioxol-5-yl-4-pyridin-2-yl-1H-imidazol-2-yl)benzamide co-treated with FGF2 protein] results in decreased expression of VASP protein (PMID 37664457)
- [the compound co-treated with 4-(5-benzo(1,3)dioxol-5-yl-4-pyridin-2-yl-1H-imidazol-2-yl)benzamide co-treated with FGF2 protein] results in decreased expression of VCL protein (PMID 37664457)
- [the compound co-treated with 4-(5-benzo(1,3)dioxol-5-yl-4-pyridin-2-yl-1H-imidazol-2-yl)benzamide co-treated with FGF2 protein] results in decreased expression of WARS1 protein (PMID 37664457)
- [the compound co-treated with 4-(5-benzo(1,3)dioxol-5-yl-4-pyridin-2-yl-1H-imidazol-2-yl)benzamide co-treated with FGF2 protein] results in decreased expression of WDHD1 protein (PMID 37664457)
- [the compound co-treated with 4-(5-benzo(1,3)dioxol-5-yl-4-pyridin-2-yl-1H-imidazol-2-yl)benzamide co-treated with FGF2 protein] results in decreased expression of WDR12 protein (PMID 37664457)
- [the compound co-treated with 4-(5-benzo(1,3)dioxol-5-yl-4-pyridin-2-yl-1H-imidazol-2-yl)benzamide co-treated with FGF2 protein] results in decreased expression of WDR18 protein (PMID 37664457)
- [the compound co-treated with 4-(5-benzo(1,3)dioxol-5-yl-4-pyridin-2-yl-1H-imidazol-2-yl)benzamide co-treated with FGF2 protein] results in decreased expression of WDR36 protein (PMID 37664457)
- [the compound co-treated with 4-(5-benzo(1,3)dioxol-5-yl-4-pyridin-2-yl-1H-imidazol-2-yl)benzamide co-treated with FGF2 protein] results in decreased expression of WDR43 protein (PMID 37664457)
- [the compound co-treated with 4-(5-benzo(1,3)dioxol-5-yl-4-pyridin-2-yl-1H-imidazol-2-yl)benzamide co-treated with FGF2 protein] results in decreased expression of YARS1 protein (PMID 37664457)
- [the compound co-treated with 4-(5-benzo(1,3)dioxol-5-yl-4-pyridin-2-yl-1H-imidazol-2-yl)benzamide co-treated with FGF2 protein] results in decreased expression of YBX1 protein (PMID 37664457)
- [the compound co-treated with 4-(5-benzo(1,3)dioxol-5-yl-4-pyridin-2-yl-1H-imidazol-2-yl)benzamide co-treated with FGF2 protein] results in decreased expression of YBX3 protein (PMID 37664457)
- [the compound co-treated with 4-(5-benzo(1,3)dioxol-5-yl-4-pyridin-2-yl-1H-imidazol-2-yl)benzamide co-treated with FGF2 protein] results in decreased expression of YTHDF3 protein (PMID 37664457)
- [the compound co-treated with 4-(5-benzo(1,3)dioxol-5-yl-4-pyridin-2-yl-1H-imidazol-2-yl)benzamide co-treated with FGF2 protein] results in decreased expression of YWHAH protein (PMID 37664457)
- [the compound co-treated with 4-(5-benzo(1,3)dioxol-5-yl-4-pyridin-2-yl-1H-imidazol-2-yl)benzamide co-treated with FGF2 protein] results in decreased expression of ZC3H15 protein (PMID 37664457)
- [the compound co-treated with 4-(5-benzo(1,3)dioxol-5-yl-4-pyridin-2-yl-1H-imidazol-2-yl)benzamide co-treated with FGF2 protein] results in decreased expression of ZC3HAV1 protein (PMID 37664457)
- [the compound co-treated with 4-(5-benzo(1,3)dioxol-5-yl-4-pyridin-2-yl-1H-imidazol-2-yl)benzamide co-treated with FGF2 protein] results in decreased expression of ZMYM2 protein (PMID 37664457)
- [the compound co-treated with 4-(5-benzo(1,3)dioxol-5-yl-4-pyridin-2-yl-1H-imidazol-2-yl)benzamide co-treated with FGF2 protein] results in decreased expression of ZMYND8 protein (PMID 37664457)
- [the compound co-treated with 4-(5-benzo(1,3)dioxol-5-yl-4-pyridin-2-yl-1H-imidazol-2-yl)benzamide co-treated with FGF2 protein] results in decreased expression of ZYX protein (PMID 37664457)
- [the compound co-treated with 4-(5-benzo(1,3)dioxol-5-yl-4-pyridin-2-yl-1H-imidazol-2-yl)benzamide co-treated with FGF2 protein] results in increased expression of FGFBP3 protein (PMID 37664457)
- [the compound co-treated with 4-(5-benzo(1,3)dioxol-5-yl-4-pyridin-2-yl-1H-imidazol-2-yl)benzamide co-treated with FGF2 protein] results in increased expression of FH protein (PMID 37664457)
- [the compound co-treated with 4-(5-benzo(1,3)dioxol-5-yl-4-pyridin-2-yl-1H-imidazol-2-yl)benzamide co-treated with FGF2 protein] results in increased expression of FIP1L1 protein (PMID 37664457)
- [the compound co-treated with 4-(5-benzo(1,3)dioxol-5-yl-4-pyridin-2-yl-1H-imidazol-2-yl)benzamide co-treated with FGF2 protein] results in increased expression of FKBP10 protein (PMID 37664457)
- [the compound co-treated with 4-(5-benzo(1,3)dioxol-5-yl-4-pyridin-2-yl-1H-imidazol-2-yl)benzamide co-treated with FGF2 protein] results in increased expression of FKBP5 protein (PMID 37664457)
- [the compound co-treated with 4-(5-benzo(1,3)dioxol-5-yl-4-pyridin-2-yl-1H-imidazol-2-yl)benzamide co-treated with FGF2 protein] results in increased expression of FLOT1 protein (PMID 37664457)
- [the compound co-treated with 4-(5-benzo(1,3)dioxol-5-yl-4-pyridin-2-yl-1H-imidazol-2-yl)benzamide co-treated with FGF2 protein] results in increased expression of FLOT2 protein (PMID 37664457)
- [the compound co-treated with 4-(5-benzo(1,3)dioxol-5-yl-4-pyridin-2-yl-1H-imidazol-2-yl)benzamide co-treated with FGF2 protein] results in increased expression of FN3KRP protein (PMID 37664457)
- [the compound co-treated with 4-(5-benzo(1,3)dioxol-5-yl-4-pyridin-2-yl-1H-imidazol-2-yl)benzamide co-treated with FGF2 protein] results in increased expression of FSCN1 protein (PMID 37664457)
- [the compound co-treated with 4-(5-benzo(1,3)dioxol-5-yl-4-pyridin-2-yl-1H-imidazol-2-yl)benzamide co-treated with FGF2 protein] results in increased expression of FUBP1 protein (PMID 37664457)
- [the compound co-treated with 4-(5-benzo(1,3)dioxol-5-yl-4-pyridin-2-yl-1H-imidazol-2-yl)benzamide co-treated with FGF2 protein] results in increased expression of GAA protein (PMID 37664457)
- [the compound co-treated with 4-(5-benzo(1,3)dioxol-5-yl-4-pyridin-2-yl-1H-imidazol-2-yl)benzamide co-treated with FGF2 protein] results in increased expression of GAMT protein (PMID 37664457)
- [the compound co-treated with 4-(5-benzo(1,3)dioxol-5-yl-4-pyridin-2-yl-1H-imidazol-2-yl)benzamide co-treated with FGF2 protein] results in increased expression of GANAB protein (PMID 37664457)
- [the compound co-treated with 4-(5-benzo(1,3)dioxol-5-yl-4-pyridin-2-yl-1H-imidazol-2-yl)benzamide co-treated with FGF2 protein] results in increased expression of GAP43 protein (PMID 37664457)
- [the compound co-treated with 4-(5-benzo(1,3)dioxol-5-yl-4-pyridin-2-yl-1H-imidazol-2-yl)benzamide co-treated with FGF2 protein] results in increased expression of GATAD2B protein (PMID 37664457)
- [the compound co-treated with 4-(5-benzo(1,3)dioxol-5-yl-4-pyridin-2-yl-1H-imidazol-2-yl)benzamide co-treated with FGF2 protein] results in increased expression of GDAP1 protein (PMID 37664457)
- [the compound co-treated with 4-(5-benzo(1,3)dioxol-5-yl-4-pyridin-2-yl-1H-imidazol-2-yl)benzamide co-treated with FGF2 protein] results in increased expression of GDI1 protein (PMID 37664457)
- [the compound co-treated with 4-(5-benzo(1,3)dioxol-5-yl-4-pyridin-2-yl-1H-imidazol-2-yl)benzamide co-treated with FGF2 protein] results in increased expression of GLO1 protein (PMID 37664457)
- [the compound co-treated with 4-(5-benzo(1,3)dioxol-5-yl-4-pyridin-2-yl-1H-imidazol-2-yl)benzamide co-treated with FGF2 protein] results in increased expression of GLOD4 protein (PMID 37664457)
- [the compound co-treated with 4-(5-benzo(1,3)dioxol-5-yl-4-pyridin-2-yl-1H-imidazol-2-yl)benzamide co-treated with FGF2 protein] results in increased expression of GLUL protein (PMID 37664457)
- [the compound co-treated with 4-(5-benzo(1,3)dioxol-5-yl-4-pyridin-2-yl-1H-imidazol-2-yl)benzamide co-treated with FGF2 protein] results in increased expression of GNAO1 protein (PMID 37664457)
- [the compound co-treated with 4-(5-benzo(1,3)dioxol-5-yl-4-pyridin-2-yl-1H-imidazol-2-yl)benzamide co-treated with FGF2 protein] results in increased expression of GNB1 protein (PMID 37664457)
- [the compound co-treated with 4-(5-benzo(1,3)dioxol-5-yl-4-pyridin-2-yl-1H-imidazol-2-yl)benzamide co-treated with FGF2 protein] results in increased expression of GNB2 protein (PMID 37664457)
- [the compound co-treated with 4-(5-benzo(1,3)dioxol-5-yl-4-pyridin-2-yl-1H-imidazol-2-yl)benzamide co-treated with FGF2 protein] results in increased expression of GNG2 protein (PMID 37664457)
- [the compound co-treated with 4-(5-benzo(1,3)dioxol-5-yl-4-pyridin-2-yl-1H-imidazol-2-yl)benzamide co-treated with FGF2 protein] results in increased expression of GNL1 protein (PMID 37664457)
- [the compound co-treated with 4-(5-benzo(1,3)dioxol-5-yl-4-pyridin-2-yl-1H-imidazol-2-yl)benzamide co-treated with FGF2 protein] results in increased expression of GNS protein (PMID 37664457)
- [the compound co-treated with 4-(5-benzo(1,3)dioxol-5-yl-4-pyridin-2-yl-1H-imidazol-2-yl)benzamide co-treated with FGF2 protein] results in increased expression of GPC1 protein (PMID 37664457)
- [the compound co-treated with 4-(5-benzo(1,3)dioxol-5-yl-4-pyridin-2-yl-1H-imidazol-2-yl)benzamide co-treated with FGF2 protein] results in increased expression of GPC2 protein (PMID 37664457)
- [the compound co-treated with 4-(5-benzo(1,3)dioxol-5-yl-4-pyridin-2-yl-1H-imidazol-2-yl)benzamide co-treated with FGF2 protein] results in increased expression of GPD2 protein (PMID 37664457)
- [the compound co-treated with 4-(5-benzo(1,3)dioxol-5-yl-4-pyridin-2-yl-1H-imidazol-2-yl)benzamide co-treated with FGF2 protein] results in increased expression of GPHN protein (PMID 37664457)
- [the compound co-treated with 4-(5-benzo(1,3)dioxol-5-yl-4-pyridin-2-yl-1H-imidazol-2-yl)benzamide co-treated with FGF2 protein] results in increased expression of GPS1 protein (PMID 37664457)
- [the compound co-treated with 4-(5-benzo(1,3)dioxol-5-yl-4-pyridin-2-yl-1H-imidazol-2-yl)benzamide co-treated with FGF2 protein] results in increased expression of GPX4 protein (PMID 37664457)
- [the compound co-treated with 4-(5-benzo(1,3)dioxol-5-yl-4-pyridin-2-yl-1H-imidazol-2-yl)benzamide co-treated with FGF2 protein] results in increased expression of GRHPR protein (PMID 37664457)
- [the compound co-treated with 4-(5-benzo(1,3)dioxol-5-yl-4-pyridin-2-yl-1H-imidazol-2-yl)benzamide co-treated with FGF2 protein] results in increased expression of GRN protein (PMID 37664457)
- [the compound co-treated with 4-(5-benzo(1,3)dioxol-5-yl-4-pyridin-2-yl-1H-imidazol-2-yl)benzamide co-treated with FGF2 protein] results in increased expression of GSK3B protein (PMID 37664457)
- [the compound co-treated with 4-(5-benzo(1,3)dioxol-5-yl-4-pyridin-2-yl-1H-imidazol-2-yl)benzamide co-treated with FGF2 protein] results in increased expression of GSS protein (PMID 37664457)
- [the compound co-treated with 4-(5-benzo(1,3)dioxol-5-yl-4-pyridin-2-yl-1H-imidazol-2-yl)benzamide co-treated with FGF2 protein] results in increased expression of GSTM2 protein (PMID 37664457)
- [the compound co-treated with 4-(5-benzo(1,3)dioxol-5-yl-4-pyridin-2-yl-1H-imidazol-2-yl)benzamide co-treated with FGF2 protein] results in increased expression of GSTM3 protein (PMID 37664457)
- [the compound co-treated with 4-(5-benzo(1,3)dioxol-5-yl-4-pyridin-2-yl-1H-imidazol-2-yl)benzamide co-treated with FGF2 protein] results in increased expression of GTF3C5 protein (PMID 37664457)
- [the compound co-treated with 4-(5-benzo(1,3)dioxol-5-yl-4-pyridin-2-yl-1H-imidazol-2-yl)benzamide co-treated with FGF2 protein] results in increased expression of GUK1 protein (PMID 37664457)
- [the compound co-treated with 4-(5-benzo(1,3)dioxol-5-yl-4-pyridin-2-yl-1H-imidazol-2-yl)benzamide co-treated with FGF2 protein] results in increased expression of H1-10 protein (PMID 37664457)
- [the compound co-treated with 4-(5-benzo(1,3)dioxol-5-yl-4-pyridin-2-yl-1H-imidazol-2-yl)benzamide co-treated with FGF2 protein] results in increased expression of HACD3 protein (PMID 37664457)
- [the compound co-treated with 4-(5-benzo(1,3)dioxol-5-yl-4-pyridin-2-yl-1H-imidazol-2-yl)benzamide co-treated with FGF2 protein] results in increased expression of HACL2 protein (PMID 37664457)
- [the compound co-treated with 4-(5-benzo(1,3)dioxol-5-yl-4-pyridin-2-yl-1H-imidazol-2-yl)benzamide co-treated with FGF2 protein] results in increased expression of HADH protein (PMID 37664457)
- [the compound co-treated with 4-(5-benzo(1,3)dioxol-5-yl-4-pyridin-2-yl-1H-imidazol-2-yl)benzamide co-treated with FGF2 protein] results in increased expression of HDDC2 protein (PMID 37664457)
- [the compound co-treated with 4-(5-benzo(1,3)dioxol-5-yl-4-pyridin-2-yl-1H-imidazol-2-yl)benzamide co-treated with FGF2 protein] results in increased expression of HDGFL2 protein (PMID 37664457)
- [the compound co-treated with 4-(5-benzo(1,3)dioxol-5-yl-4-pyridin-2-yl-1H-imidazol-2-yl)benzamide co-treated with FGF2 protein] results in increased expression of HDGF protein (PMID 37664457)
- [the compound co-treated with 4-(5-benzo(1,3)dioxol-5-yl-4-pyridin-2-yl-1H-imidazol-2-yl)benzamide co-treated with FGF2 protein] results in increased expression of HEXA protein (PMID 37664457)
- [the compound co-treated with 4-(5-benzo(1,3)dioxol-5-yl-4-pyridin-2-yl-1H-imidazol-2-yl)benzamide co-treated with FGF2 protein] results in increased expression of HEXB protein (PMID 37664457)
- [the compound co-treated with 4-(5-benzo(1,3)dioxol-5-yl-4-pyridin-2-yl-1H-imidazol-2-yl)benzamide co-treated with FGF2 protein] results in increased expression of HIBADH protein (PMID 37664457)
- [the compound co-treated with 4-(5-benzo(1,3)dioxol-5-yl-4-pyridin-2-yl-1H-imidazol-2-yl)benzamide co-treated with FGF2 protein] results in increased expression of HIBCH protein (PMID 37664457)
- [the compound co-treated with 4-(5-benzo(1,3)dioxol-5-yl-4-pyridin-2-yl-1H-imidazol-2-yl)benzamide co-treated with FGF2 protein] results in increased expression of HINT1 protein (PMID 37664457)
- [the compound co-treated with 4-(5-benzo(1,3)dioxol-5-yl-4-pyridin-2-yl-1H-imidazol-2-yl)benzamide co-treated with FGF2 protein] results in increased expression of HINT2 protein (PMID 37664457)
- [the compound co-treated with 4-(5-benzo(1,3)dioxol-5-yl-4-pyridin-2-yl-1H-imidazol-2-yl)benzamide co-treated with FGF2 protein] results in increased expression of HIP1 protein (PMID 37664457)
- [the compound co-treated with 4-(5-benzo(1,3)dioxol-5-yl-4-pyridin-2-yl-1H-imidazol-2-yl)benzamide co-treated with FGF2 protein] results in increased expression of HMGA2 protein (PMID 37664457)
- [the compound co-treated with 4-(5-benzo(1,3)dioxol-5-yl-4-pyridin-2-yl-1H-imidazol-2-yl)benzamide co-treated with FGF2 protein] results in increased expression of HMGB2 protein (PMID 37664457)
- [the compound co-treated with 4-(5-benzo(1,3)dioxol-5-yl-4-pyridin-2-yl-1H-imidazol-2-yl)benzamide co-treated with FGF2 protein] results in increased expression of HMGN3 protein (PMID 37664457)
- [the compound co-treated with 4-(5-benzo(1,3)dioxol-5-yl-4-pyridin-2-yl-1H-imidazol-2-yl)benzamide co-treated with FGF2 protein] results in increased expression of HNRNPA0 protein (PMID 37664457)
- [the compound co-treated with 4-(5-benzo(1,3)dioxol-5-yl-4-pyridin-2-yl-1H-imidazol-2-yl)benzamide co-treated with FGF2 protein] results in increased expression of HNRNPA3 protein (PMID 37664457)
- [the compound co-treated with 4-(5-benzo(1,3)dioxol-5-yl-4-pyridin-2-yl-1H-imidazol-2-yl)benzamide co-treated with FGF2 protein] results in increased expression of HNRNPDL protein (PMID 37664457)
- [the compound co-treated with 4-(5-benzo(1,3)dioxol-5-yl-4-pyridin-2-yl-1H-imidazol-2-yl)benzamide co-treated with FGF2 protein] results in increased expression of HNRNPD protein (PMID 37664457)
- [the compound co-treated with 4-(5-benzo(1,3)dioxol-5-yl-4-pyridin-2-yl-1H-imidazol-2-yl)benzamide co-treated with FGF2 protein] results in increased expression of HNRNPH1 protein (PMID 37664457)
- [the compound co-treated with 4-(5-benzo(1,3)dioxol-5-yl-4-pyridin-2-yl-1H-imidazol-2-yl)benzamide co-treated with FGF2 protein] results in increased expression of HNRNPH2 protein (PMID 37664457)
- [the compound co-treated with 4-(5-benzo(1,3)dioxol-5-yl-4-pyridin-2-yl-1H-imidazol-2-yl)benzamide co-treated with FGF2 protein] results in increased expression of HNRNPH3 protein (PMID 37664457)
- [the compound co-treated with 4-(5-benzo(1,3)dioxol-5-yl-4-pyridin-2-yl-1H-imidazol-2-yl)benzamide co-treated with FGF2 protein] results in increased expression of HNRNPK protein (PMID 37664457)
- [the compound co-treated with 4-(5-benzo(1,3)dioxol-5-yl-4-pyridin-2-yl-1H-imidazol-2-yl)benzamide co-treated with FGF2 protein] results in increased expression of HNRNPLL protein (PMID 37664457)
- [the compound co-treated with 4-(5-benzo(1,3)dioxol-5-yl-4-pyridin-2-yl-1H-imidazol-2-yl)benzamide co-treated with FGF2 protein] results in increased expression of HNRNPR protein (PMID 37664457)
- [the compound co-treated with 4-(5-benzo(1,3)dioxol-5-yl-4-pyridin-2-yl-1H-imidazol-2-yl)benzamide co-treated with FGF2 protein] results in increased expression of HNRNPUL1 protein (PMID 37664457)
- [the compound co-treated with 4-(5-benzo(1,3)dioxol-5-yl-4-pyridin-2-yl-1H-imidazol-2-yl)benzamide co-treated with FGF2 protein] results in increased expression of HNRNPUL2 protein (PMID 37664457)
- [the compound co-treated with 4-(5-benzo(1,3)dioxol-5-yl-4-pyridin-2-yl-1H-imidazol-2-yl)benzamide co-treated with FGF2 protein] results in increased expression of HOMER3 protein (PMID 37664457)
- [the compound co-treated with 4-(5-benzo(1,3)dioxol-5-yl-4-pyridin-2-yl-1H-imidazol-2-yl)benzamide co-treated with FGF2 protein] results in increased expression of HSD17B10 protein (PMID 37664457)
- [the compound co-treated with 4-(5-benzo(1,3)dioxol-5-yl-4-pyridin-2-yl-1H-imidazol-2-yl)benzamide co-treated with FGF2 protein] results in increased expression of HSDL1 protein (PMID 37664457)
- [the compound co-treated with 4-(5-benzo(1,3)dioxol-5-yl-4-pyridin-2-yl-1H-imidazol-2-yl)benzamide co-treated with FGF2 protein] results in increased expression of HTATSF1 protein (PMID 37664457)
- [the compound co-treated with 4-(5-benzo(1,3)dioxol-5-yl-4-pyridin-2-yl-1H-imidazol-2-yl)benzamide co-treated with FGF2 protein] results in increased expression of HUWE1 protein (PMID 37664457)
- [the compound co-treated with 4-(5-benzo(1,3)dioxol-5-yl-4-pyridin-2-yl-1H-imidazol-2-yl)benzamide co-treated with FGF2 protein] results in increased expression of IDH2 protein (PMID 37664457)
- [the compound co-treated with 4-(5-benzo(1,3)dioxol-5-yl-4-pyridin-2-yl-1H-imidazol-2-yl)benzamide co-treated with FGF2 protein] results in increased expression of IFT27 protein (PMID 37664457)
- [the compound co-treated with 4-(5-benzo(1,3)dioxol-5-yl-4-pyridin-2-yl-1H-imidazol-2-yl)benzamide co-treated with FGF2 protein] results in increased expression of IGF2BP2 protein (PMID 37664457)
- [the compound co-treated with 4-(5-benzo(1,3)dioxol-5-yl-4-pyridin-2-yl-1H-imidazol-2-yl)benzamide co-treated with FGF2 protein] results in increased expression of IMPA1 protein (PMID 37664457)
- [the compound co-treated with 4-(5-benzo(1,3)dioxol-5-yl-4-pyridin-2-yl-1H-imidazol-2-yl)benzamide co-treated with FGF2 protein] results in increased expression of INA protein (PMID 37664457)
- [the compound co-treated with 4-(5-benzo(1,3)dioxol-5-yl-4-pyridin-2-yl-1H-imidazol-2-yl)benzamide co-treated with FGF2 protein] results in increased expression of IPO9 protein (PMID 37664457)

Compound: LDN 193189 (MeSH C554430)
